Target family: 2-Acylglycerol ester turnover
Class: enzyme

Members:
- diacylglycerol lipase α: DAGLA (diacylglycerol lipase alpha)
- diacylglycerol lipase β: DAGLB (diacylglycerol lipase beta)
- monoacylglycerol lipase: MGLL (monoglyceride lipase)
- αβ-Hydrolase 2: ABHD2 (abhydrolase domain containing 2, acylglycerol lipase)
- abhydrolase domain containing 4, N-acyl phospholipase B: ABHD4 (abhydrolase domain containing 4, N-acyl phospholipase B)
- αβ-Hydrolase 6: ABHD6 (abhydrolase domain containing 6, acylglycerol lipase)
- αβ-Hydrolase 12: ABHD12 (abhydrolase domain containing 12, lysophospholipase)